Lipopolysaccharide biosynthesis in Arabidopsis thaliana
Subsystem of OptFlux repository model AraGEM, a genome-scale metabolic model of Arabidopsis thaliana. It holds 6 reactions and 3 genes.

1. 2-dehydro-3-deoxyphosphooctonate aldolase, putative / phospho-2-dehydro-3-deoxyoctonate aldolase, putative / 3-deoxy-D-manno-octulosonic acid 8-phosphate synthetase, putative, EC 2.5.1.55
   Phosphoenolpyruvate_c + D-Arabinose 5-phosphate + H2O_c => 3-Deoxy-D-manno-octulosonate 8-phosphate + Orthophosphate_c  (cytosol)
   Genes: ATKDSA2

2. 3-deoxy-manno-octulosonate-8-phosphatase, EC 3.1.3.45
   3-Deoxy-D-manno-octulosonate 8-phosphate + H2O_c => 3-Deoxy-D-manno-octulosonate + Orthophosphate_c  (cytosol)

3. cytidylyltransferase family, EC 2.7.7.38
   CTP_c + 3-Deoxy-D-manno-octulosonate => Pyrophosphate_c + CMP-3-deoxy-D-manno-octulosonate  (cytosol)
   Genes: CKS

4. 3-deoxy-D-manno-octulosonic acid transferase - related, EC 2.-.-.-
   2,3,2'3'-Tetrakis(3-hydroxytetradecanoyl)-D-glucosaminyl-1,6-beta-D-glucosamine 1,4'-bisphosphate + CMP-3-deoxy-D-manno-octulosonate => 3-Deoxy-D-manno-octulosonyl-lipid IV(A) + CMP  (cytosol)
   Genes: KDTA

5. 3-deoxy-D-manno-octulosonic acid transferase - related, EC 2.-.-.-
   3-Deoxy-D-manno-octulosonyl-lipid IV(A) + CMP-3-deoxy-D-manno-octulosonate => Di[3-deoxy-D-manno-octulosonyl]-lipid IV(A) + CMP  (cytosol)
   Genes: KDTA

6. bacterial transferase hexapeptide repeat-containing protein, EC 2.3.1.129
   (3R)-3-Hydroxytetradecanoyl-[acyl-carrier protein] + UDP-N-acetyl-D-glucosamine => Acyl-carrier protein + UDP-3-O-(3-hydroxytetradecanoyl)-N-acetylglucosamine  (cytosol)